SEED subsystem: Uptake of selenate and selenite

Genes involved in the uptake of selenium oxyanions, for later biological detoxification.

Selenium, a naturally occurring element, is essential for biological systems at low concentrations but toxic at higher levels. In aerated environments, selenium predominantly occurs in its oxidized forms, selenate and selenite. High concentrations of selenium oxyanions are highly toxic and mutagenic. Many organisms therefore take up selenate and/or selenite from their environment, and detoxify them. Detoxification of the selenium oxyanions can occur by reduction and/or methylation of selenate and selenite.

Transport of selenate:
Selenate may enter the cell through:
1) the sulfate uptake ATP-binding protein CysA system (PMID: 3897189)
2) the transport protein YbaT, a putative amino acid or metabolite transport protein probably located in the inner membrane (PMID: 12480890)
3) the outer-membrane porin protein NmpC (PMID: 12480890)

Transport of selenite:
Selenite may enter the cell through:
1) the TsgA protein; also called GutS, for gene up-regulated by tellurite and selenite (
PMID: 11055951)
2) in Rhodobacter sphaeroides, selenite may be imported by a putative ABC transporter implicated in the uptake of polyols (PMID: 11571140)
3) in Ralstonia metallidurans, DedA is involved in the uptake of selenite (
PMID: 15808941)

Literature:
A probable link between the DedA protein and resistance to selenite. Ledgham F Research in microbiology 2005 Apr, PMID 15808941
Single transporter for sulfate, selenate, and selenite in Escherichia coli K-12. Lindblow-Kull C Journal of bacteriology 1985 Sep, PMID 3897189
Effect of selenite on growth and protein synthesis in the phototrophic bacterium Rhodobacter sphaeroides. Bebien M Applied and environmental microbiology 2001 Oct, PMID 11571140
A novel selenite- and tellurite-inducible gene in Escherichia coli. Guzzo J Applied and environmental microbiology 2000 Nov, PMID 11055951
Involvement of a putative molybdenum enzyme in the reduction of selenate by Escherichia coli. Bébien M Microbiology (Reading, England) 2002 Dec, PMID 12480890